A KEGG ortholog group

Diseases
- Galloway-Mowat syndrome (H01722)

Functional classification
- KEGG Orthology (KO) > Brite Hierarchies > Protein families: metabolism > Protein kinases
- KEGG Orthology (KO) > Brite Hierarchies > Protein families: genetic information processing > Transfer RNA biogenesis
- Enzymes > 2. Transferases > 2.7  Transferring phosphorus-containing groups > 2.7.11  Protein-serine/threonine kinases > 2.7.11.1  non-specific serine/threonine protein kinase
- Protein kinases > Serine/threonine kinases: Other > Bud32 family
- Transfer RNA biogenesis > Eukaryotic type > tRNA modification factors > KEOPS/EKC complex
- Transfer RNA biogenesis > Prokaryotic type > tRNA modification factors > KEOPS/EKC complex

Name of this ortholog: TP53 regulating kinase and related kinases
KEGG ortholog K08851
Symbol: TP53RK, PRPK, BUD32
EC: 2.7.11.1

Genes in model organisms
- Homo sapiens (human): TP53RK
- Mus musculus (house mouse): Trp53rka, Trp53rkb
- Drosophila melanogaster (fruit fly): Tcs5
- Caenorhabditis elegans (nematode): F52C12.6
- Saccharomyces cerevisiae (budding yeast): BUD32
- Arabidopsis thaliana (thale cress): AT5G26110
- Rattus norvegicus (rat): Tp53rkb, Tp53rka
- Danio rerio (zebrafish): tp53rk
- Schizosaccharomyces pombe (fission yeast): bud32
- Oryza sativa japonica (Japanese rice): 4348657

Cross-references
- COG: COG3642

References
- Abe Y et al. Cloning and characterization of a p53-related protein kinase expressed in interleukin-2-activated cytotoxic T-cells, epithelial tumor cell lines, and the  testes. J Biol Chem 276:44003-11 (2001) doi:10.1074/jbc.M105669200
